MNXR182995: reaction in the MetaNetX namespace

Reaction: UDP-N-acetyl-alpha-D-galactosamine (MNXM1100890) + Protein serine (MNXM728743) = UDP (MNXM1102128) + N-Acetyl-alpha-D-galactosaminyl-polypeptide (MNXM7559)
Not balanced or not checked.

The same reaction in each source database:
- ModelSEED rxn39520: UDP-N-acetyl-D-galactosamine + Protein serine = UDP + Tn antigen
